A drug

Properties:
* Type: Peptide Monoclonal antibody
* Sequence: (Heavy chain) EVQLVESGGG LVQPGGSLRL SCVASGFSLT NNNVNWVRQA PGKGLEWVGG VWAGGATDYN SALKSRFTIS RDNAKNTVFL QMHSLRSEDT AVYYCARDGG YSSSTLYAMD AWGQGTSVTV SSASTTAPSV FPLAPSCGST SGSTVALACL VSGYFPEPVT VSWNSGSLTS GVHTFPSVLQ SSGLHSLSSM VTVPSSRWPS ETFTCNVVHP ASNTKVDKPV FNECRCTDTP PCPVPEPLGG PSVLIFPPKP KDILRITRTP EVTCVVLDLG REDPEVQISW FVDGKEVHTA KTQSREQQFN GTYRVVSVLP IEHQDWLTGK EFKCRVNHID LPSPIERTIS KARGRAHKPS VYVLPPSPKE LSSSDTVSIT CLIKDFYPPD IDVEWQSNGQ QEPERKHRMT PPQLDEDGSY FLYSKLSVDK SRWQQGDPFT CAVMHETLQN HYTDLSLSHS PGK (Light chain) DIVMTQSPAS LSLSQGETVT ITCRASEDIY NALAWYQQKP GQAPKLLIYN TDTLHTGVPS RFSGSGSGTD FSLTISSLEP EDVAVYYCQH YFHYPRTFGQ GTKVELKRND AQPAVYLFQP SPDQLHTGSA SVVCLLNSFY PKDINVKWKV DGVIQDTGIQ ESVTEQDKDS TYSLSSTLTM SSTEYLSHEL YSCEITHKSL PSTLIKSFQR SECQRVD (Disulfide bridge: H22-H95, H149-H205, H224-L213, H226-H'226, H232-H'232, H264-H324, H371-H431, H'22-H'95, H'149-H'205, H'224-L'213, H'264-H'324, H'371-H'431, L23-L88, L134-L193, L'23-L'88, L'134-L'193)

Efficacy:
* Anti-inflammatory

The drug described above: Ranevetmab (USAN/INN)
KEGG drug D10975

Cross-references:
* CAS: 1632282-27-9
* PubChem: 350078333
